Relations of Homo sapiens ZNF287 in Comparative Toxicogenomics Database, through Pathway Commons
Pathway Commons computed the links between genes from records about chemicals. Many just mean that two genes share a chemical or a treatment in the cited papers.

ZNF287 has its expression controlled by INS [PMID 28628672]; NOG [PMID 27188386]; PPARA [PMID 19710929].
ZNF287 is affected by (-)-epigallocatechin 3-gallate [PMID 22079256]; 3-isobutyl-1-methyl-7H-xanthine [PMID 28628672]; 4,4'-sulfonyldiphenol [PMID 28628672]; Delta(9)-tetrahydrocannabinol [PMID 29691375]; Lactic Acid [PMID 30851411]; N(alpha)-methyl-L-tryptophan [PMID 31054353]; Resveratrol [PMID 23557933]; benzo[a]pyrene [PMID 27901495]; bisphenol A [PMID 28628672]; curcumin [PMID 18421014]; dexamethasone [PMID 28628672]; dorsomorphin [PMID 27188386]; entinostat [PMID 26272509, 27188386]; indometacin [PMID 28628672]; iron dichloride [PMID 35984750]; mercury dibromide [PMID 26272509, 27188386]; methylmercury chloride [PMID 28001369]; nickel atom [PMID 25583101]; nickel sulfate [PMID 22714537]; p-chloromercuribenzoic acid [PMID 26272509, 27188386]; panobinostat [PMID 27188386]; phenylmercury acetate [PMID 26272509, 27188386]; pirinixic acid [PMID 19710929]; potassium chromate [PMID 22079256]; sodium arsenite [PMID 22714537].
ZNF287 is affected by trichostatin A [PMID 24935251, 26272509, 27188386]; valproic acid [PMID 23179753, 24935251, 26272509, 27188386, 28001369].